Synaptic assembly at neuromuscular junction enabled by smn1 Drer
GO-CAM causal activity model. Organism: Danio rerio.
Gene products: smn1

Activities:
1. activity of smn1 [PMID 34302176]
   is causally upstream of or within neuron cellular homeostasis [PMID 34302176]
2. activity of smn1 [PMID 34302176]
   is causally upstream of or within synaptic assembly at neuromuscular junction [PMID 34302176]
Other statements:
- molecular_function
- neuron cellular homeostasis
- smn1
- synaptic assembly at neuromuscular junction